One subsystem of Curated model of A. baumannii ATCC 19606 (BioModels MODEL2406250008), a genome-scale metabolic model of Acinetobacter baumannii ATCC 19606 = CIP 70.34 = JCM 6841: 1 reaction and 1 gene.

1. N2-Acetyl-L-ornithine:L-glutamate N-acetyltransferase, EC 2.3.1.35
   N-Acetylornithine + L-Glutamate <-> L-Ornithine + N-Acetyl-L-glutamate  (cytoplasm)
   Genes: PROKKA_00486

Subsystem: Arginine and proline metabolism; rn01100 Metabolic pathways; rn01210 2-Oxocarboxylic acid metabolism; rn01230 Biosynthesis of amino acids